Caption: Metabolic pathways dysregulated in pancreatic cancer. The GLUT-1 transporter is upregulated in PDAC, which increases glucose uptake and glycolysis and promotes the flux of their intermediates into other metabolic pathways, such as the PPP. Glucose is metabolized into pyruvate, which feeds into the TCA cycle. Metabolic reprogramming of tumor cells restructures the TCA cycle and produces a high amount of lactate. The dysregulated FAS pathway contributes to the generation of building blocks for membrane synthesis. The fatty acids produced are oxidized via FAO to Acetyl CoA, which feeds back into the TCA cycle to generate NADH and NAD+ and stimulates the electron transport chain to produce more ATP for the PDAC cells. In PDAC cells, both oxidative and non-oxidative phases of the PPP are upregulated to generate NADPH for scavenging ROS and nucleotides for DNA synthesis. Amino acid metabolism feeds into the TCA cycle to meet the high metabolic demands of the tumor cells. Red represents upregulated metabolites and green represents dysregulated metabolic pathways. PDAC, pancreatic ductal adenocarcinoma; GLUT-1, glucose transporter 1; PPP, pentose phosphate pathway; TCA, tricarboxylic acid; FAS, fatty acid synthesis; FAO, fatty acid oxidation; NADH, nicotinamide adenine dinucleotide; NADPH, nicotinamide adenine dinucleotide phosphate; ROS, reactive oxygen species; U, upregulated.
Paper: Role of different immune cells and metabolic pathways in modulating the immune response in pancreatic cancer. Nnenna Elebo, et al. Mol Med Rep. 2020 Dec;22(6):4981-4991. PMC7646946, F2
Pathway figure: Metabolic pathways dysregulated in pancreatic cancer
